A compound

## Properties
* Formula: C34H46O8
* Exact mass: 582.3193
* Mol weight: 582.72

## Reactions
* 6,8a-Seco-6,8a-deoxy-5-oxoavermectin ''1a'' aglycone + NADPH + Oxygen <=> this compound + NADP+ + H2O (R06467, EC 1.14.-.-)
* this compound + NADPH + H+ <=> Avermectin B1a aglycone + NADP+ (R06473)

## Pathways
* Biosynthesis of 12-, 14- and 16-membered macrolides (map00522)
* Metabolic pathways (map01100)
* Biosynthesis of secondary metabolites (map01110)

## Modules
* Avermectin biosynthesis, 2-methylbutanoyl-CoA/isobutyryl-CoA => 6,8a-Seco-6,8a-deoxy-5-oxoavermectin 1a/1b aglycone => avermectin A1a/B1a/A1b/B1b (M00777)

## Classification
* Lipids > PK  Polyketides > PK04 Macrolides and lactone polyketides

The compound described above: 5-Oxoavermectin ''1a'' aglycone
KEGG compound C11978

## Cross-references
* PubChem: 14139
* NIKKAJI: J2.778.773H
